MNXR202414: reaction in the MetaNetX namespace

Reaction: urate [side 1] + a dicarboxylate [side 2] = urate [side 2] + a dicarboxylate [side 1]
Mass and charge balanced. Transport between compartments.

The same reaction in each source database:
- Rhea 76135: urate(out) + a dicarboxylate(in) = urate(in) + a dicarboxylate(out)
